Reaction: Cl- + S-Adenosyl-L-methionine <-> L-Methionine + 5'-Chloro-5'-deoxyadenosine (SABIO-RK)

Salinispora tropica: adenosyl-chloride synthase (EC 2.5.1.94), salL (A4X3Q0). Source: Discovery and characterization of a marine bacterial SAM-dependent chlorinase (PMID 18059261).
  - S-Adenosyl-L-methionine + Cl- => 5'-Chloro-5'-deoxyadenosine + L-Methionine
  - Cl- + S-Adenosyl-L-methionine => 5'-Chloro-5'-deoxyadenosine + L-Methionine
  - L-Methionine + 5'-Chloro-5'-deoxyadenosine => Cl- + S-Adenosyl-L-methionine
  - L-Methionine + 5'-Chloro-5'-deoxyadenosine => S-Adenosyl-L-methionine + Cl-